# TGF-beta-2 complex
Organism: Mus musculus
Complex Portal accession: CPX-827
Also called: Transforming growth factor beta-2; TGF-beta-2 homodimer; Tgfb2 homodimer; Tgfb2 complex
Assembly: Homodimer

Cytokine complex that plays an important role in embryogenesis, tissue development, cell proliferation, differentiation and maturation, immune regulation and carcinogenesis. Binding to form its receptor complex (CPX-836) results in the phosphorylation of Tgfbr1 on Thr-185 and Thr-186 by the constitutively active Tgfbr2. Activated Tgfbr1 phosphorylates Smad2 (Q62432) which dissociates from the receptor and activates the canonical SMAD-dependent TGF-beta signaling cascade. Involved in wound healing, bone formation and modulation of immune functions. Has suppressive effects on interleukin-2 dependent T-cell growth.

Properties: The 414 amino acid precursor protein is post-translationally cleaved yielding a 112 C-terminal residue protein.

Gene Ontology: transforming growth factor beta receptor binding (GO:0005160); transforming growth factor beta receptor signaling pathway (GO:0007179); transforming growth factor beta complex (GO:0099126); extracellular matrix structural constituent (GO:0005201); extracellular matrix (GO:0031012)

Components:
Tgfb2 processed chain (Transforming growth factor beta-2 proprotein, UniProt P27090-PRO_0000033787), 2 copies

Evidence: biological system reconstruction evidence based on orthology evidence used in manual assertion (ECO:0005544)
References: PMID 22943793